cirsimarin
Homo sapiens, Comparative Toxicogenomics Database, MeSH C107783

Cirsimarin results in decreased expression of mRNA:
- BAX, BCL2L1, BIRC5, CASP9, CCNA2, CCND1, CCR5, CDH1, CDK2, CDK4, MMP11, MMP9, TNF, TP53 (PMID 35710092)

Effects on cell and tissue processes:
- cirsimarin results in decreased cell aggregation, in MCF-7 Cells, Spheroids, Cellular (PMID 35710092)
- cirsimarin results in increased negative regulation of cell migration, in MCF-7 Cells, Cells, Cultured (PMID 35710092)
- cirsimarin results in increased negative regulation of cell migration, in MCF-7 Cells, Spheroids, Cellular (PMID 35710092)
- cirsimarin results in increased negative regulation of cell population proliferation, in MCF-7 Cells, Cells, Cultured (PMID 35710092)
- cirsimarin results in increased negative regulation of cellular metabolic process, in MCF-7 Cells, Cells, Cultured (PMID 35710092)
- cirsimarin results in increased negative regulation of cellular metabolic process, in MCF-7 Cells, Spheroids, Cellular (PMID 35710092)
- cirsimarin results in increased positive regulation of apoptotic process, in MCF-7 Cells, Spheroids, Cellular (PMID 35710092)
- cirsimarin results in increased positive regulation of DNA catabolic process, in MCF-7 Cells, Spheroids, Cellular (PMID 35710092)
